Pathway figure: Heteromerization of G Protein-Coupled Receptors: Relevance to Neurological Disorders and Neurotherapeutics
Paper: Heteromerization of G Protein-Coupled Receptors: Relevance to Neurological Disorders and Neurotherapeutics. Laura Albizu, et al. CNS Neurol Disord Drug Targets. ;9(5):636-650. PMC3066024, F1

Caption: (a) Heteromerization is first involved on maturation, folding and receptor expression at the cell surface by modulating its targeting from the endoplasmic reticulum or internalization. (b) At the plasma membrane, GPCR heteromerization can induce positive (+) or negative (−) cooperative ligand binding leading to specific pharmacological profiles. (c) Heteromerization can have a functional role by promoting or attenuating the specific G-protein coupling of a single receptor constituting the heteromer. In some cases, this regulation can open to a new signaling pathway (to a new G protein coupling or to a switch to other signaling protein recruitment like β-arrestin recruitment). (R1: receptor 1, R2: receptor 2, L1: ligand 1, L2: ligand 2, G1: G protein 1, G2: G protein 2, G3: G protein 3, ER: endoplasmic reticulum)
